Wolman Disease (SMP0000511, PW000487)

Organism: Homo sapiens
Category: Metabolite Pathway / Disease

Description:
In Wolman's disease excessive amounts of cholesterol ester in the liver are present mainly in the macrophages of the reticuloendo- thelial system. The livler in Wiolman's disease contains triglyceride at 10 to 20 times the normal concentratlon, most of whilch is present in hepatocytes. The first case of Wolman's disease was published in 1956 by M. Wolman, M.D., reporting a case of a 2 month old girl who had been admitted to the Hadassah University Hospital. Lysosomal acid lipase/acid cholesteryl ester hydrolase (LAL/ACEH) plays an important role in cellular processing of plasma lipoproteins and thus contributes to both the homeostatic control of plasma lipoprotein levels and the prevention of cellular lipid overload. Wolman's Disease results from severely reduced levels of the enzyme lysosomal acid lipase/acid cholesteryl ester hydrolase.

Reactions:
1. 2 Acetyl-CoA <=> Acetoacetyl-CoA + Coenzyme A; catalyst: Acetyl-CoA acetyltransferase, cytosolic (ACAT2); EC 2.3.1.9; in Cytoplasm
2. Water + Acetoacetyl-CoA + Acetyl-CoA => 3-Hydroxy-3-methylglutaryl-CoA + Coenzyme A; in Cytoplasm
3. 3-Hydroxy-3-methylglutaryl-CoA + NADPH => NADP + Mevalonic acid + Coenzyme A; catalyst: 3-hydroxy-3-methylglutaryl-coenzyme A reductase (HMGCR); EC 1.1.1.34; in Endoplasmic Reticulum
4. Adenosine triphosphate + Mevalonic acid => Mevalonic acid-5P + Adenosine diphosphate; catalyst: Mevalonate kinase (MVK); EC 2.7.1.36; in Cytoplasm
5. Adenosine triphosphate + Mevalonic acid-5P => (S)-5-Diphosphomevalonic acid + Adenosine diphosphate; catalyst: Phosphomevalonate kinase (PMVK); EC 2.7.4.2; in Peroxisome
6. Adenosine triphosphate + (S)-5-Diphosphomevalonic acid => Carbon dioxide + Isopentenyl pyrophosphate + Adenosine diphosphate + Phosphate; catalyst: Diphosphomevalonate decarboxylase (MVD); EC 4.1.1.33; in Cytoplasm
7. Isopentenyl pyrophosphate <=> Dimethylallylpyrophosphate; catalyst: Isopentenyl-diphosphate Delta-isomerase 1 (IDI1); EC 5.3.3.2; in Peroxisome
8. Dimethylallylpyrophosphate + Isopentenyl pyrophosphate => Geranyl-PP + Pyrophosphate; catalyst: Farnesyl pyrophosphate synthase (FDPS), Geranylgeranyl pyrophosphate synthase (GGPS1); in Cytoplasm
9. Isopentenyl pyrophosphate + Geranyl-PP => Farnesyl pyrophosphate + Pyrophosphate; catalyst: Geranylgeranyl pyrophosphate synthase (GGPS1), Farnesyl pyrophosphate synthase (FDPS); in Cytoplasm
10. 2 Farnesyl pyrophosphate + NADPH => Squalene + 2 Pyrophosphate + NADP; catalyst: Squalene synthase (FDFT1); EC 2.5.1.21; in Endoplasmic Reticulum Membrane
11. Oxygen + Squalene + NADPH => Water + (S)-2,3-Epoxysqualene + NADP; catalyst: Squalene monooxygenase (SQLE); EC 1.14.13.132; in Endoplasmic Reticulum Membrane
12. (S)-2,3-Epoxysqualene => Lanosterol; catalyst: Lanosterol synthase (LSS); EC 5.4.99.7; in Cytoplasm
13. Lanosterol + NADPH <=> 24,25-Dihydrolanosterol + NADP; catalyst: Delta(24)-sterol reductase (DHCR24); EC 1.3.1.72; in Endoplasmic Reticulum Membrane
14. Lanosterol + 3 Oxygen + 3 NADPH => 4 Water + Formic acid + 4,4-Dimethylcholesta-8,14,24-trienol + 3 NADP; catalyst: Lanosterol 14-alpha demethylase (CYP51A1); EC 1.14.13.70; in Endoplasmic Reticulum Membrane
15. NADPH + 4,4-Dimethylcholesta-8,14,24-trienol => 4,4-Dimethyl-5a-cholesta-8,24-dien-3-b-ol + NADP; catalyst: Delta(14)-sterol reductase (TM7SF2); EC 1.3.1.70; in Endoplasmic Reticulum Membrane
16. 4,4-Dimethyl-5a-cholesta-8,24-dien-3-b-ol + 3 Oxygen + 3 NADPH => 4 Water + 4a-Methylzymosterol-4-carboxylic acid + 3 NADP; catalyst: Methylsterol monooxygenase 1 (MSMO1); EC 1.14.13.72; in Endoplasmic Reticulum Membrane
17. 4a-Methylzymosterol-4-carboxylic acid + NADP => Carbon dioxide + NADPH + 3-Keto-4-methylzymosterol; catalyst: Sterol-4-alpha-carboxylate 3-dehydrogenase, decarboxylating (NSDHL); EC 1.1.1.170; in Endoplasmic Reticulum Membrane
18. NADPH + 3-Keto-4-methylzymosterol => 4a-Methylzymosterol + NADP; catalyst: 3-keto-steroid reductase (HSD17B7); in Endoplasmic Reticulum Membrane
19. 4a-Methylzymosterol => Zymosterol intermediate 2; spontaneous; in Cytoplasm
20. Zymosterol intermediate 2 + NADPH => 5a-Cholest-8-en-3b-ol + NADP; catalyst: Delta(24)-sterol reductase (DHCR24); EC 1.3.1.72; in Endoplasmic Reticulum Membrane
21. Zymosterol intermediate 2 => 5a-Cholesta-7,24-dien-3b-ol; catalyst: 3-beta-hydroxysteroid-Delta(8),Delta(7)-isomerase (EBP); EC 5.3.3.5; in Endoplasmic Reticulum Membrane
22. 5a-Cholesta-7,24-dien-3b-ol + NADPH <=> Lathosterol + NADP; catalyst: Delta(24)-sterol reductase (DHCR24); EC 1.3.1.72; in Endoplasmic Reticulum Membrane
23. Oxygen + Lathosterol + NADPH <=> 2 Water + 7-Dehydrocholesterol + NADP; catalyst: Lathosterol oxidase (SC5D); EC 1.14.21.6; in Endoplasmic Reticulum Membrane
24. 7-Dehydrocholesterol => Vitamin D3; spontaneous; in Cytoplasm
25. 7-Dehydrocholesterol => 8-Dehydrocholesterol; spontaneous; in Cytoplasm
26. NADPH + 7-Dehydrocholesterol => Cholesterol + NADP; catalyst: 3-beta-hydroxysteroid-Delta(8),Delta(7)-isomerase (EBP); EC 5.3.3.5; in Endoplasmic Reticulum Membrane
27. Cholesterol + Fatty acid => Water + Cholesterol Ester; catalyst: Sterol O-acyltransferase 1 (SOAT1) in Peroxisome, Lysosomal acid lipase/cholesteryl ester hydrolase (LIPA); EC 3.1.1.13; in Lysosome
28. Lathosterol => 5a-Cholest-8-en-3b-ol; catalyst: 3-beta-hydroxysteroid-Delta(8),Delta(7)-isomerase (EBP); EC 5.3.3.5; in Endoplasmic Reticulum Membrane
29. 5a-Cholesta-7,24-dien-3b-ol => 7-Dehydrodesmosterol; in Cytoplasm
30. 7-Dehydrodesmosterol + NADPH <=> 7-Dehydrocholesterol + NADP; catalyst: Delta(24)-sterol reductase (DHCR24); EC 1.3.1.72; in Endoplasmic Reticulum Membrane
31. 7-Dehydrodesmosterol => Desmosterol; in Cytoplasm
32. Desmosterol + NADPH <=> Cholesterol + NADP; catalyst: Delta(24)-sterol reductase (DHCR24); EC 1.3.1.72; in Endoplasmic Reticulum Membrane
33. 4,4-Dimethyl-5a-cholesta-8,24-dien-3-b-ol + NADPH => 4,4-Dimethyl-5a-cholesta-8-en-3b-ol + NADP; catalyst: Delta(24)-sterol reductase (DHCR24); EC 1.3.1.72; in Endoplasmic Reticulum Membrane

Linked pathways:
Butyrate Metabolism (SMP0000073) via Acetoacetyl-CoA; Valine, Leucine, and Isoleucine Degradation (SMP0000032) via Acetyl-CoA; Bile Acid Biosynthesis (SMP0000035) via Cholesterol; Fatty Acid Metabolism (SMP0000051) via Acetyl-CoA; Tryptophan Metabolism (SMP0000063) via Acetyl-CoA; Pyruvate Metabolism (SMP0000060) via Acetoacetyl-CoA, Acetyl-CoA; Steroidogenesis (SMP0000130) via Cholesterol

Proteins:
Squalene monooxygenase (SQLE, Q14534); Lysosomal acid lipase/cholesteryl ester hydrolase (LIPA, P38571); Sterol O-acyltransferase 1 (SOAT1, P35610); Acetyl-CoA acetyltransferase, cytosolic (ACAT2, Q9BWD1); Lanosterol 14-alpha demethylase (CYP51A1, Q16850); Sterol-4-alpha-carboxylate 3-dehydrogenase, decarboxylating (NSDHL, Q15738); Squalene synthase (FDFT1, P37268); Methylsterol monooxygenase 1 (MSMO1, Q15800); Delta(14)-sterol reductase (TM7SF2, O76062); Lathosterol oxidase (SC5D, O75845); Lanosterol synthase (LSS, P48449); 3-keto-steroid reductase (HSD17B7, P56937); Farnesyl pyrophosphate synthase (FDPS, P14324); Geranylgeranyl pyrophosphate synthase (GGPS1, O95749); Mevalonate kinase (MVK, Q03426); Isopentenyl-diphosphate Delta-isomerase 1 (IDI1, Q13907); 3-beta-hydroxysteroid-Delta(8),Delta(7)-isomerase (EBP, Q15125); Delta(24)-sterol reductase (DHCR24, Q15392); Phosphomevalonate kinase (PMVK, Q15126); Diphosphomevalonate decarboxylase (MVD, P53602); 3-hydroxy-3-methylglutaryl-coenzyme A reductase (HMGCR, P04035)

Metabolites:
(S)-2,3-Epoxysqualene; (S)-5-Diphosphomevalonic acid; 24,25-Dihydrolanosterol; 3-Hydroxy-3-methylglutaryl-CoA; 3-Keto-4-methylzymosterol; 4,4-Dimethyl-5a-cholesta-8,24-dien-3-b-ol; 4,4-Dimethyl-5a-cholesta-8-en-3b-ol; 4,4-Dimethylcholesta-8,14,24-trienol; 4a-Methylzymosterol; 4a-Methylzymosterol-4-carboxylic acid; 5a-Cholest-8-en-3b-ol; 5a-Cholesta-7,24-dien-3b-ol; 7-Dehydrocholesterol; 7-Dehydrodesmosterol; 8-Dehydrocholesterol; Acetoacetyl-CoA; Acetyl-CoA; Adenosine diphosphate; Adenosine triphosphate; Carbon dioxide; Cholesterol; Cholesterol Ester; Coenzyme A; Desmosterol; Dimethylallylpyrophosphate; Farnesyl pyrophosphate; Fatty acid; Formic acid; Geranyl-PP; Isopentenyl pyrophosphate; Lanosterol; Lathosterol; Mevalonic acid; Mevalonic acid-5P; NADP; NADPH; Oxygen; Phosphate; Pyrophosphate; Squalene; Vitamin D3; Water; Zymosterol intermediate 2

References:
PMID 24798600, PMID 12602122, PMID 7911016, PMID 14702039, PMID 14574404, PMID 1358203, PMID 7913309